MNXR148837: UDPglucuronate:3-beta-D-galactosyl-4-beta-D-galactosyl-O-beta-D-xylosylprotein D-glucuronosyltransferase

Reaction: UDP (MNXM1102128) + 3-beta-D-Glucuronosyl-3-beta-D-galactosyl-4-beta-D-galactosyl-O-beta-D-xylosylprotein (MNXM730349) = 3-beta-D-Galactosyl-4-beta-D-galactosyl-O-beta-D-xylosylprotein (MNXM1104074) + UDP-alpha-D-glucuronate (MNXM1104890)
Mass and charge balanced.
Compounds:
- UDP (MNXM1102128; chebi:58223), C9H11N2O12P2, charge -3, SMILES O=C1C=CN([C@@H]2O[C@H](COP(=O)([O-])OP(=O)([O-])[O-])[C@@H](O)[C@H]2O)C(=O)N1
- 3-beta-D-Glucuronosyl-3-beta-D-galactosyl-4-beta-D-galactosyl-O-beta-D-xylosylprotein (MNXM730349; keggC:C04903), C27H42N2O23*2, charge 0, SMILES [*]NC(=O)[C@H](CO[C@@H]1OC[C@@H](O[C@@H]2O[C@H](CO)[C@H](O)[C@H](O[C@@H]3O[C@H](CO)[C@H](O)[C@H](O[C@@H]4O[C@H](C(=O)O)[C@@H](O)[C@H](O)[C@H]4O)[C@H]3O)[C@H]2O)[C@H](O)[C@H]1O)NC([*])=O
- 3-beta-D-Galactosyl-4-beta-D-galactosyl-O-beta-D-xylosylprotein (MNXM1104074; keggC:C04825), C21H34N2O17*2, charge 0, SMILES [*]NC(=O)[C@H](CO[C@@H]1OC[C@@H](O[C@@H]2O[C@H](CO)[C@H](O)[C@H](O[C@@H]3O[C@H](CO)[C@H](O)[C@H](O)[C@H]3O)[C@H]2O)[C@H](O)[C@H]1O)NC([*])=O
- UDP-alpha-D-glucuronate (MNXM1104890; chebi:58052), C15H19N2O18P2, charge -3, SMILES O=C1C=CN([C@@H]2O[C@H](COP(=O)([O-])OP(=O)([O-])O[C@H]3O[C@H](C(=O)[O-])[C@@H](O)[C@H](O)[C@H]3O)[C@@H](O)[C@H]2O)C(=O)N1
EC numbers: 2.4.1.135 (galactosylgalactosylxylosylprotein 3-beta-glucuronosyltransferase)

The same reaction in each source database:
- KEGG R04607 (UDPglucuronate:3-beta-D-galactosyl-4-beta-D-galactosyl-O-beta-D-xylosylprotein D-glucuronosyltransferase): UDP-glucuronate + 3-beta-D-Galactosyl-4-beta-D-galactosyl-O-beta-D-xylosylprotein <=> UDP + 3-beta-D-Glucuronosyl-3-beta-D-galactosyl-4-beta-D-galactosyl-O-beta-D-xylosylprotein
- ModelSEED rxn06743 (UDPglucuronate:3-beta-D-galactosyl-4-beta-D-galactosyl-O-beta-D-xylosylprotein D-glucuronosyltransferase; R04607; UDPglucuronate:3-beta-D-galactosyl-4-beta-D-galactosyl-O-beta-D-; xylosylprotein D-glucuronosyltransferase): UDPglucuronate + 3-beta-D-Galactosyl-4-beta-D-galactosyl-O-beta-D-xylosylprotein = UDP + beta-D-Glucuronyl-1,3-D-galactosylproteoglycan
